Pathway figure: Adverse outcome pathway (AOP) network example 1 (CYP19-AOP network) with view zoomed in on key features
Paper: Adverse Outcome Pathway Networks II: Network Analytics. Daniel L. Villeneuve, et al. Environ Toxicol Chem. 2018 Jun;37(6):1734-1748. PMC6010347, F3

Caption: Adverse outcome pathway (AOP) network example 1 (CYP19-AOP network) with view zoomed in on key features. [A] Zoomed in view illustrating degree for the key event (KE) titled “Reduction, 17beta-estradiol synthesis by ovarian granulosa cells” (AOP-Wiki, Event 3; ). [B] Zoomed in view of several pairs of KEs, highlighted by blue boxes, that represent the same object, but different actions (SODAs) within the AOP network.
